Pathway figure: A Gene Cluster for Biosynthesis of Mannosylerythritol Lipids Consisted of 4-O-Beta-D-Mannopyranosyl-(2R,3S)-Erythritol as the Sugar Moiety in a Basidiomycetous Yeast Pseudozyma tsukubaensis
Paper: A Gene Cluster for Biosynthesis of Mannosylerythritol Lipids Consisted of 4-O-β-D-Mannopyranosyl-(2R,3S)-Erythritol as the Sugar Moiety in a Basidiomycetous Yeast Pseudozyma tsukubaensis. Azusa Saika, et al. PLoS One. 2016;11(6):e0157858. PMC4915680, F2
Automatic matches of the figure's words to Homo sapiens gene names (unchecked): RAB8A

Caption: Emt1p: erythritol/mannose transferase. Mac1p and Mac2p: acyl transferases. Mat1p: acetyl transferase. Mmf1p: putative transporter.
